Richards2016 - Genome-scale metabolic reconstruction of Methanococcus maripaludis (iMR539) (BioModels BIOMD0000001099): Hydroxyaromatic Decarboxylase Family
Organism: Methanococcus maripaludis
1 reaction and 2 genes.

reaction | equation | compartment | EC | gene rule | PMID
Octaprenyl-hydroxybenzoate decarboxylase | H+ + 3-Octaprenyl-4-hydroxybenzoate -> CO2 + 2-Octaprenylphenol | cytosol | 4.1.1.- | MMP1288 and MMP1552 | -